Compound: 3'-Hydroxyisoflavone
KEGG compound C22986

Properties:
Formula: C15H10O3
Exact mass: 238.0630
Mol weight: 238.24

Reactions:
S-Adenosyl-L-methionine + 3'-Hydroxyisoflavone <=> S-Adenosyl-L-homocysteine + 3'-Methoxyisoflavone (R13427, EC 2.1.1.398)

Comment:
Generic compound in reaction hierarchy

Cross-references:
PubChem: 505028092
